Pathway figure: RNA Sensors in Host Innate Response to Influenza Virus and Coronavirus Infections
Paper: Roles of RNA Sensors in Host Innate Response to Influenza Virus and Coronavirus Infections. Wei Li, et al. Int J Mol Sci. 2022 Aug;23(15):8285. PMC9368391, F3
Text mining of the figure suggests these Homo sapiens genes: RIPK1, RIPK3, MYD88, TLR8, NLRP3, IL1B, TLR3, TBK1, NOD1, MAVS, TLR7
Text mining of the figure suggests these Mus musculus genes: Ripk1, Ripk3, Myd88, Tlr8, Nlrp3, Tlr3, Tbk1, Nod1, Mavs, Tlr7

Caption: Schematic diagram of innate immune response induced by coronavirus RNA. Viral dsRNA is sensed by TLR3 in endosomes, triggering the innate immune response, while ssRNA in endosomes is sensed by TLR7/8 and induces the production of inflammatory cytokines through the MyD88-TAK1-IKK-NF-κB signaling pathway. Viral dsRNA is recognized by MDA5 and NOD1, and then interacts with MAVS on mitochondria, which further activates the NF-κB and IRFs signaling pathways. Viral GU-rich ssRNA is sensed by TLR8, causing the activation of NLRP3 inflammasomes through the Caspase-8-RIPK1 signaling pathway, leading to the secretion of mature IL-1β and IL-18. Importantly, it is not clear whether viral dsRNA is recognized by RIG-I to initiate IFN response or whether viral RNA induces inflammasome formation; thus, the associated pathway is indicated by dotted lines. Abbreviation: RIPK, Receptor interacting protein kinase; other abbreviations are shown in the legend to .
